Glycerol phosphate shuttle in an organism that the file does not name
Subsystem of OptFlux repository model iFF708, a genome-scale metabolic model of an organism that the file does not name. It holds 2 reactions.

- sn-glycerol 3-phosphate [cytosol] => sn-glycerol 3-phosphate [mitochondria]. Transport of sn-glycerol 3-phosphate, mitochondrial, no gene assigned.
- glycerone phosphate [mitochondria] => glycerone phosphate [cytosol]. Transport of glycerone phosphate, mitochondrial, no gene assigned.